Subunit: OSTF1
Organism: Homo sapiens

Complexes listed under this subunit:
- OSTF1 x2 [PDB; PDB:3ehr, PDB:3ehq]